Ortholog: adenine deaminase
KEGG ortholog K21053
Symbol: ade
EC: 3.5.4.2

## Reactions catalysed
* Adenine + H2O <=> Hypoxanthine + Ammonia (R01244)

## Pathways
* Purine metabolism (map00230)
* Metabolic pathways (map01100)
* Nucleotide metabolism (map01232)

## Functional classification
* Enzymes > 3. Hydrolases > 3.5  Acting on carbon-nitrogen bonds, other than peptide bonds > 3.5.4  In cyclic amidines > 3.5.4.2  adenine deaminase

## Genes in model organisms
* Saccharomyces cerevisiae (budding yeast): AAH1
* Schizosaccharomyces pombe (fission yeast): dea2
* Pseudomonas aeruginosa PAO1: PA0148

## Cross-references
* COG: COG1816
* GO: 0000034

## References
* Goble AM et al. Pa0148 from Pseudomonas aeruginosa catalyzes the deamination of adenine. Biochemistry 50:6589-97 (2011) doi:10.1021/bi200868u
